EC 3.5.1.4: amidase

Other names: acylamidase; acylase
Class: Hydrolases (EC 3.-.-.-) > Acting on carbon-nitrogen bonds, other than peptide bonds (EC 3.5.-.-) > In linear amides (EC 3.5.1.-)
Reaction catalysed:
- a monocarboxylic acid amide + H2O = a monocarboxylate + NH4(+)
Rhea reactions: a monocarboxylic acid amide + H2O = a monocarboxylate + NH4(+) (RHEA:12020); indole-3-acetamide + H2O = (indol-3-yl)acetate + NH4(+) (RHEA:34371); acetamide + H2O = acetate + NH4(+) (RHEA:45048)
Pathways recorded on its proteins:
- Xenobiotic degradation (3)
- Secondary metabolite biosynthesis (1)

Swiss-Prot proteins (66 in 50 organisms):
- Alcanivorax borkumensis (strain ATCC 700651 / DSM 11573 / NCIMB 13689 / SK2): amiE (Q0VN20)
- Arabidopsis thaliana (Mouse-ear cress): AMI1 (Q9FR37), At4g34880 (A0A1P8B760)
- Archaeoglobus fulgidus (strain ATCC 49558 / DSM 4304 / JCM 9628 / NBRC 100126 / VC-16): AF_1954 (O28325)
- Aspergillus nidulans (strain FGSC A4 / ATCC 38163 / CBS 112.46 / NRRL 194 / M139) (Emericella nidulans): amdS (P08158)
- Aspergillus oryzae (strain ATCC 42149 / RIB 40) (Yellow koji mold): amdS (Q12559)
- Bacillus sp: amiE (Q9L543)
- Bradyrhizobium diazoefficiens (strain JCM 10833 / BCRC 13528 / IAM 13628 / NBRC 14792 / USDA 110): amiE (Q89VS2)
- Bradyrhizobium sp. (strain BTAi1 / ATCC BAA-1182): amiE (A5EDA7)
- Bradyrhizobium sp. (strain ORS 278): amiE (A4Z057)
- Burkholderia cenocepacia (strain HI2424): amiE (A0B137)
- Burkholderia orbicola (strain AU 1054): amiE (Q1BP24)
- Burkholderia orbicola (strain MC0-3): amiE (B1K2X7)
- Curvularia clavata: kk1C (A0A348AXX5)
- Delftia acidovorans (strain DSM 14801 / SPH-1): amiE (A9C011)
- Geobacillus stearothermophilus (Bacillus stearothermophilus): Q9RQ17
- Gibberella moniliformis (strain M3125 / FGSC 7600) (Maize ear and stalk rot fungus) (Fusarium verticillioides): AMD1 (P9WEP6), AMD2 (W7MTI6), FVEG_08295 (W7MLD8)
- Helicobacter acinonychis (strain Sheeba): amiE (Q17YA2)
- Helicobacter pylori (strain ATCC 700392 / 26695) (Campylobacter pylori): amiE (O25067)
- Helicobacter pylori (strain DSM 105292 / G27): amiE (B5ZA60)
- Helicobacter pylori (strain HPAG1): amiE (Q1CUK9)
- Helicobacter pylori (strain J99 / ATCC 700824) (Campylobacter pylori J99): amiE (Q9ZME1)
- Helicobacter pylori (strain P12): amiE (B6JKM3)
- Helicobacter pylori (strain Shi470): amiE (B2USC5)
- Marinobacter nauticus (strain ATCC 700491 / DSM 11845 / VT8) (Marinobacter aquaeolei): amiE (A1U7G1)
- Mycobacterium bovis (strain ATCC BAA-935 / AF2122/97): amiC (P63495), amiD (P63497), amiA2 (P63491), amiB2 (P63493)
- Mycobacterium leprae (strain TN): amiC (O33040)
- Mycobacterium tuberculosis (strain ATCC 25618 / H37Rv): amiC (P9WQ95), amiD (P9WQ93), amiA2 (P9WQ99), amiB2 (P9WQ97)
- Mycobacterium tuberculosis (strain CDC 1551 / Oshkosh): amiC (P9WQ94), amiD (P9WQ92), amiA2 (P9WQ98), amiB2 (P9WQ96)
- Mycolicibacterium smegmatis (Mycobacterium smegmatis): amdA (Q07838)
- Nocardia farcinica (strain IFM 10152): amiE (Q5Z1U0)
- Oryza sativa subsp. japonica (Rice): AMI1 (Q7XTK3)
- Parageobacillus thermoglucosidasius (Geobacillus thermoglucosidasius): amiE (B8XSK7)
- Pseudomonas aeruginosa (strain ATCC 15692 / DSM 22644 / CIP 104116 / JCM 14847 / LMG 12228 / 1C / PRS 101 / PAO1): amiE (P11436)
- Pseudomonas aeruginosa (strain LESB58): amiE (B7V2X1)
- Pseudomonas aeruginosa (strain UCBPP-PA14): amiE (Q02QK0)
- Pseudomonas chlororaphis (Pseudomonas aureofaciens): P27765
- Pseudomonas fluorescens (strain SBW25): amiE (C3K9E6)
- Pseudomonas paraeruginosa (strain DSM 24068 / PA7) (Pseudomonas aeruginosa (strain PA7)): amiE (A6V262)
- Pseudomonas putida (Arthrobacter siderocapsulatus): O69768
- Pseudomonas putida (strain ATCC 700007 / DSM 6899 / JCM 31910 / BCRC 17059 / LMG 24140 / F1): amiE (A5W2C0)
- Rhodococcus erythropolis (Arthrobacter picolinophilus): aam (K9NBS6), amdA (P22984), amiE (Q01360)
- Rhodococcus erythropolis (strain PR4 / NBRC 100887): amiE (C0ZNE8)
- Rhodococcus rhodochrous: amdA (P84650)
- Rhodococcus sp: ami (Q7DKE4)
- Saccharolobus solfataricus (strain ATCC 35092 / DSM 1617 / JCM 11322 / P2) (Sulfolobus solfataricus): SSO2122 (P95896)
- Saccharomyces cerevisiae (strain ATCC 204508 / S288c) (Baker's yeast): AMD2 (P22580)
- Schizosaccharomyces pombe (strain 972 / ATCC 24843) (Fission yeast): SPAC869.01 (Q9URY4), SPCC550.07 (O59805), SPBPB8B6.03 (Q8TFF9)
- Synechocystis sp. (strain ATCC 27184 / PCC 6803 / Kazusa): sll0828 (Q55424)
- Thioalkalivibrio sulfidiphilus (strain HL-EbGR7): amiE (B8GQ39)
- Variovorax paradoxus (strain S110): amiE (C5CWZ4)
